Ortholog: tryptophan synthase alpha chain
KEGG ortholog K01695
Symbol: trpA
EC: 4.2.1.20

[Reactions catalysed]
- L-Serine + Indole <=> L-Tryptophan + H2O (R00674)
- Indoleglycerol phosphate <=> Indole + D-Glyceraldehyde 3-phosphate (R02340)
- L-Serine + Indoleglycerol phosphate <=> L-Tryptophan + D-Glyceraldehyde 3-phosphate + H2O (R02722)

[Pathways]
- Glycine, serine and threonine metabolism (map00260)
- Phenylalanine, tyrosine and tryptophan biosynthesis (map00400)
- Metabolic pathways (map01100)
- Biosynthesis of secondary metabolites (map01110)
- Biosynthesis of amino acids (map01230)

[Modules]
- Tryptophan biosynthesis, chorismate => tryptophan (M00023)

[Functional classification]
- Enzymes > 4. Lyases > 4.2  Carbon-oxygen lyases > 4.2.1  Hydro-lyases > 4.2.1.20  tryptophan synthase

[Genes in model organisms]
- Arabidopsis thaliana (thale cress): TSA1, AT4G02610
- Escherichia coli K-12 MG1655: trpA
- Bacillus subtilis subsp. subtilis 168: trpA
- Oryza sativa japonica (Japanese rice): 4334425, 4342571
- Mycobacterium tuberculosis H37Rv: trpA
- Pseudomonas aeruginosa PAO1: trpA
- Synechocystis sp. PCC 6803: trpA

[Cross-references]
- COG: COG0159
- GO: 0004834

[References]
- Yanofsky C et al. The complete nucleotide sequence of the tryptophan operon of Escherichia coli. Nucleic Acids Res 9:6647-68 (1981) PMID:7038627
